Disease: Spinocerebellar ataxia (SCA)
KEGG disease H00063
Category: Neurodegenerative disease

The autosomal dominant spinocerebellar ataxias (SCAs) are a group of progressive neurodegenerative diseases characterised by loss of balance and motor coordination due to the primary dysfunction of the cerebellum. Compelling evidence points to major aetiological roles for transcriptional dysregulation, protein aggregation and clearance, autophagy, the ubiquitin-proteasome system, alterations of calcium homeostasis, mitochondria defects, toxic RNA gain-of-function mechanisms and eventual cell death with apoptotic features of neurons during SCA disease progression.

## Genes
(SCA1) ATXN1 (ataxin 1)
(SCA2) ATXN2 (ataxin 2)
(SCA3) ATXN3 (ataxin 3)
(SCA4) ZFHX3 (zinc finger homeobox 3)
(SCA5) SPTBN2 (spectrin beta, non-erythrocytic 2)
(SCA6) CACNA1A (calcium voltage-gated channel subunit alpha1 A)
(SCA7) ATXN7 (ataxin 7)
(SCA8) ATXN8OS (ATXN8 opposite strand lncRNA)
(SCA10) ATXN10 (ataxin 10)
(SCA11) TTBK2 (tau tubulin kinase 2)
(SCA12) PPP2R2B (protein phosphatase 2 regulatory subunit Bbeta)
(SCA13) KCNC3 (potassium voltage-gated channel subfamily C member 3)
(SCA14) PRKCG (protein kinase C gamma)
(SCA15/29) ITPR1 (inositol 1,4,5-trisphosphate receptor type 1)
(SCA17) TBP (TATA-box binding protein)
(SCA19/22) KCND3 (potassium voltage-gated channel subfamily D member 3)
(SCA21) TMEM240 (transmembrane protein 240)
(SCA23) PDYN (prodynorphin)
(SCA25) PNPT1 (polyribonucleotide nucleotidyltransferase 1)
(SCA26) EEF2 (eukaryotic translation elongation factor 2)
(SCA27A/27B) FGF14 (fibroblast growth factor 14)
(SCA28) AFG3L2 (AFG3 like matrix AAA peptidase subunit 2)
(SCA31) BEAN1 (brain expressed associated with NEDD4 1)
(SCA34) ELOVL4 (ELOVL fatty acid elongase 4)
(SCA35) TGM6 (transglutaminase 6)
(SCA36) NOP56 (NOP56 ribonucleoprotein)
(SCA37) DAB1 (DAB adaptor protein 1)
(SCA38) ELOVL5 (ELOVL fatty acid elongase 5)
(SCA40) CCDC88C (coiled-coil and HOOK domain protein 88C)
(SCA41) TRPC3 (transient receptor potential cation channel subfamily C member 3)
(SCA42/42ND) CACNA1G (calcium voltage-gated channel subunit alpha1 G)
(SCA43) MME (membrane metalloendopeptidase)
(SCA44) GRM1 (glutamate metabotropic receptor 1)
(SCA45) FAT2 (FAT atypical cadherin 2)
(SCA46) PLD3 (phospholipase D family member 3)
(SCA47) PUM1 (pumilio RNA binding family member 1)
(SCA48) STUB1 (STIP1 homology and U-box containing protein 1)
(SCA49) SAMD9L (sterile alpha motif domain containing 9 like)
(SCA50) NPTX1 (neuronal pentraxin 1)
(SCA51) THAP11 (THAP domain containing 11)
(SCA52) RAB3A (RAB3A, member RAS oncogene family)
(SCAX1) ATP2B3 (ATPase plasma membrane Ca2+ transporting 3)

## Pathways
Calcium signaling pathway (hsa04020)
Glutamatergic synapse (hsa04724)
Neuroactive ligand signaling (hsa04082)
GABAergic synapse (hsa04727)
IGSF CAM signaling (hsa04517)

## Networks
Spinocerebellar ataxia (nt06462)
Pathways of neurodegeneration (nt06466)
Calcium signaling (nt06528)
Autophagy (nt06532)
Cobalamin transport and metabolism (nt06538)
Neuroactive ligand signaling (nt06544)
Cornified envelope formation (nt06545)
IgSF CAM signaling (nt06546)

## Disease pathway maps
Spinocerebellar ataxia (hsa05017)

## Parent group
Spinocerebellar degeneration

## Subgroups
Machado-Joseph disease

## Classification
Human diseases in ICD-11 classification > 08 Diseases of the nervous system > Movement disorders > 8A03  Ataxic disorders
Pathway-based classification of diseases > Cofactor/vitamin metabolism > nt06538  Cobalamin transport and metabolism
Pathway-based classification of diseases > Signal transduction > nt06528  Calcium signaling
Pathway-based classification of diseases > Signal transduction > nt06544  Neuroactive ligand signaling
Pathway-based classification of diseases > Cellular processes > nt06546  IgSF CAM signaling
Pathway-based classification of diseases > Cellular processes > nt06532  Autophagy
Pathway-based classification of diseases > Cellular processes > nt06545  Cornified envelope formation

## Comment
Disease class: polyglutamine disease
Affected region: cerebellum, dentate nucleus, brain stem (SCA1); cerebellum, brain stem, frontotemporal lobes (frontal lobe and temporal lobe) (SCA2); cerebellum, basal ganglia, brain stem, spinal cord (SCA3); cerebellum (SCA5); cerebellum, dentate nucleus, inferior olive (SCA6); cerebellum, inferior olive, dentate nucleus, pontine nuclei (also the retina) (SCA7); cerebral cortex, cerebellum (SCA12); cerebellum, inferior olive (SCA17)
Microscopic lesion: neuronal inclusions (SCA1, SCA2, SCA3, SCA7, SCA17); cytoplasmic inclusions (SCA6)

## Cross-references
ICD-11: 8A03.16
MeSH: D020754
OMIM: 164400 183090 600223 600224 183086 164500 608768 603516 604432 604326 605259 605361 606658 607136 607346 607454 610245 608703 609306 193003 620174 610246 117360 117210 133190 613908 614153 615945 615957 616053 616410 616795 618087 617018 617691 617769 617770 617931 618093 619806 620158 620947 621535 302500

## References
Rudnicki DD and Margolis RL. Repeat expansion and autosomal dominant neurodegenerative disorders: consensus and controversy. Expert Rev Mol Med 5:1-24 (2003) doi:10.1017/S1462399403006598
Matilla-Duenas A et al. Cellular and molecular pathways triggering neurodegeneration in the spinocerebellar ataxias. Cerebellum 9:148-66 (2010) doi:10.1007/s12311-009-0144-2
Sullivan R et al. Spinocerebellar ataxia: an update. J Neurol 266:533-544 (2019) doi:10.1007/s00415-018-9076-4
Soong BW and Paulson HL. Spinocerebellar ataxias: an update. Curr Opin Neurol 20:438-46 (2007) doi:10.1097/WCO.0b013e3281fbd3dd
Albin RL. Dominant ataxias and Friedreich ataxia: an update. Curr Opin Neurol 16:507-14 (2003) doi:10.1097/01.wco.0000084230.82329.d5
Burk K et al. Autosomal dominant cerebellar ataxia type I: oculomotor abnormalities in families with SCA1, SCA2, and SCA3. J Neurol 246:789-97 (1999) PMID:10525976 [SCA1, SCA2, SCA3]
Paulson HL. Dominantly inherited ataxias: lessons learned from Machado-Joseph disease/spinocerebellar ataxia type 3. Semin Neurol 27:133-42 (2007) PMID:17390258 [SCA3]
Rub U et al. New insights into the pathoanatomy of spinocerebellar ataxia type 3 (Machado-Joseph disease). Curr Opin Neurol 21:111-6 (2008) PMID:18317266 [SCA3]
Wallenius J et al. Exonic trinucleotide repeat expansions in ZFHX3 cause spinocerebellar ataxia type 4: A poly-glycine disease. Am J Hum Genet 111:82-95 (2024) PMID:38035881 [SCA4]
Bauer P et al. Spectrin mutations in spinocerebellar ataxia (SCA). Bioessays 28:785-7 (2006) PMID:16927298 [SCA5]
Zhuchenko O et al. Autosomal dominant cerebellar ataxia (SCA6) associated with small polyglutamine expansions in the alpha 1A-voltage-dependent calcium channel. Nat Genet 15:62-9 (1997) PMID:8988170 [SCA6]
David G et al. Cloning of the SCA7 gene reveals a highly unstable CAG repeat expansion. Nat Genet 17:65-70 (1997) PMID:9288099 [SCA7]
Koob MD et al. An untranslated CTG expansion causes a novel form of spinocerebellar ataxia (SCA8) Nat Genet 21:379-84 (1999) PMID:10192387 [SCA8]
Matsuura T et al. Large expansion of the ATTCT pentanucleotide repeat in spinocerebellar ataxia type 10. Nat Genet 26:191-4 (2000) PMID:11017075 [SCA10]
Houlden H et al. Mutations in TTBK2, encoding a kinase implicated in tau phosphorylation, segregate with spinocerebellar ataxia type 11. Nat Genet 39:1434-6 (2007) PMID:18037885 [SCA11]
Holmes SE et al. Expansion of a novel CAG trinucleotide repeat in the 5' region of PPP2R2B is associated with SCA12. Nat Genet 23:391-2 (1999) PMID:10581021 [SCA12]
Waters MF et al. Mutations in voltage-gated potassium channel KCNC3 cause degenerative and developmental central nervous system phenotypes. Nat Genet 38:447-51 (2006) PMID:16501573 [SCA13]
Chen DH et al. Missense mutations in the regulatory domain of PKC gamma: a new mechanism for dominant nonepisodic cerebellar ataxia. Am J Hum Genet 72:839-49 (2003) PMID:12644968 [SCA14]
van de Leemput J et al. Deletion at ITPR1 underlies ataxia in mice and spinocerebellar ataxia 15 in humans. PLoS Genet 3:e108 (2007) PMID:17590087 [SCA15]
Koide R et al. A neurological disease caused by an expanded CAG trinucleotide repeat in the TATA-binding protein gene: a new polyglutamine disease? Hum Mol Genet 8:2047-53 (1999) PMID:10484774 [SCA17]
Duarri A et al. Mutations in potassium channel kcnd3 cause spinocerebellar ataxia type 19. Ann Neurol 72:870-80 (2012) PMID:23280838 [SCA19/22]
Delplanque J et al. TMEM240 mutations cause spinocerebellar ataxia 21 with mental retardation and severe cognitive impairment. Brain 137:2657-63 (2014) PMID:25070513 [SCA21]
Bakalkin G et al. Prodynorphin mutations cause the neurodegenerative disorder spinocerebellar ataxia type 23. Am J Hum Genet 87:593-603 (2010) PMID:21035104 [SCA23]
Barbier M et al. Heterozygous PNPT1 Variants Cause Spinocerebellar Ataxia Type 25. Ann Neurol 92:122-137 (2022) PMID:35411967 [SCA25]
Hekman KE et al. A conserved eEF2 coding variant in SCA26 leads to loss of translational fidelity and increased susceptibility to proteostatic insult. Hum Mol Genet 21:5472-83 (2012) PMID:23001565 [SCA26]
van Swieten JC et al. A mutation in the fibroblast growth factor 14 gene is associated with autosomal dominant cerebellar ataxia [corrected]. Am J Hum Genet 72:191-9 (2003) PMID:12489043 [SCA27A]
Pellerin D et al. Deep Intronic FGF14 GAA Repeat Expansion in Late-Onset Cerebellar Ataxia. N Engl J Med 388:128-141 (2023) PMID:36516086 [SCA27B]
Di Bella D et al. Mutations in the mitochondrial protease gene AFG3L2 cause dominant hereditary ataxia SCA28. Nat Genet 42:313-21 (2010) PMID:20208537 [SCA28]
Huang L et al. Missense mutations in ITPR1 cause autosomal dominant congenital nonprogressive spinocerebellar ataxia. Orphanet J Rare Dis 7:67 (2012) PMID:22986007 [SCA29]
Sato N et al. Spinocerebellar ataxia type 31 is associated with "inserted" penta-nucleotide repeats containing (TGGAA)n. Am J Hum Genet 85:544-57 (2009) PMID:19878914 [SCA31]
Cadieux-Dion M et al. Expanding the clinical phenotype associated with ELOVL4 mutation: study of a large French-Canadian family with autosomal dominant spinocerebellar ataxia and erythrokeratodermia. JAMA Neurol 71:470-5 (2014) PMID:24566826 [SCA34]
Guo YC et al. Spinocerebellar ataxia 35: novel mutations in TGM6 with clinical and genetic characterization. Neurology 83:1554-61 (2014) PMID:25253745 [SCA35]
Kobayashi H et al. Expansion of intronic GGCCTG hexanucleotide repeat in NOP56 causes SCA36, a type of spinocerebellar ataxia accompanied by motor neuron involvement. Am J Hum Genet 89:121-30 (2011) PMID:21683323 [SCA36]
Seixas AI et al. A Pentanucleotide ATTTC Repeat Insertion in the Non-coding Region of DAB1, Mapping to SCA37, Causes Spinocerebellar Ataxia. Am J Hum Genet 101:87-103 (2017) PMID:28686858 [SCA37]
Di Gregorio E et al. ELOVL5 mutations cause spinocerebellar ataxia 38. Am J Hum Genet 95:209-17 (2014) PMID:25065913 [SCA38]
Tsoi H et al. A novel missense mutation in CCDC88C activates the JNK pathway and causes a dominant form of spinocerebellar ataxia. J Med Genet 51:590-5 (2014) PMID:25062847 [SCA40]
Becker EB et al. Candidate screening of the TRPC3 gene in cerebellar ataxia. Cerebellum 10:296-9 (2011) PMID:21321808 [SCA41]
Coutelier M et al. A Recurrent Mutation in CACNA1G Alters Cav3.1 T-Type Calcium-Channel Conduction and Causes Autosomal-Dominant Cerebellar Ataxia. Am J Hum Genet 97:726-37 (2015) PMID:26456284 [SCA42]
Chemin J et al. De novo mutation screening in childhood-onset cerebellar atrophy identifies gain-of-function mutations in the CACNA1G calcium channel gene. Brain 141:1998-2013 (2018) PMID:29878067 [SCA42ND]
Depondt C et al. MME mutation in dominant spinocerebellar ataxia with neuropathy (SCA43). Neurol Genet 2:e94 (2016) PMID:27583304 [SCA43]
Watson LM et al. Dominant Mutations in GRM1 Cause Spinocerebellar Ataxia Type 44. Am J Hum Genet 101:451-458 (2017) PMID:28886343 [SCA44]
Nibbeling EAR et al. Exome sequencing and network analysis identifies shared mechanisms underlying spinocerebellar ataxia. Brain 140:2860-2878 (2017) PMID:29053796 [SCA45 SCA46]
Gennarino VA et al. A Mild PUM1 Mutation Is Associated with Adult-Onset Ataxia, whereas Haploinsufficiency Causes Developmental Delay and Seizures. Cell 172:924-936.e11 (2018) PMID:29474920 [SCA47]
Genis D et al. Heterozygous STUB1 mutation causes familial ataxia with cognitive affective syndrome (SCA48). Neurology 91:e1988-e1998 (2018) PMID:30381368 [SCA48]
Corral-Juan M et al. New spinocerebellar ataxia subtype caused by SAMD9L mutation triggering mitochondrial dysregulation (SCA49). Brain Commun 4:fcac030 (2022) PMID:35310830 [SCA49]
Coutelier M et al. NPTX1 mutations trigger endoplasmic reticulum stress and cause autosomal dominant cerebellar ataxia. Brain 145:1519-1534 (2022) PMID:34788392 [SCA50]
Tan D et al. CAG Repeat Expansion in THAP11 Is Associated with a Novel Spinocerebellar Ataxia. Mov Disord 38:1282-1293 (2023) PMID:37148549 [SCA51]
Hengel H et al. Heterozygous RAB3A variants cause cerebellar ataxia by a partial loss-of-function mechanism. Brain 148:2812-2826 (2025) PMID:40166812 [SCA52]
Zanni G et al. Mutation of plasma membrane Ca2+ ATPase isoform 3 in a family with X-linked congenital cerebellar ataxia impairs Ca2+ homeostasis. Proc Natl Acad Sci U S A 109:14514-9 (2012) PMID:22912398 [SCAX1]
